Left side:
- (2Z,6Z)-farnesyl diphosphate [2-cis,6-cis-farnesyl diphosphate(3−)]: CHEBI:60374; formula C15H25O7P2, charge -3; SMILES CC(C)=CCC/C(C)=C\CC/C(C)=C\COP(=O)([O-])OP(=O)([O-])[O-]
Right side:
- alpha-acoradiene [α-acoradiene]: CHEBI:172926; formula C15H24, charge 0; SMILES C=C(C)[C@@H]1CC[C@@H](C)[C@]12CC=C(C)CC2
- diphosphate [diphosphate(3−)]: CHEBI:33019; formula HO7P2, charge -3; SMILES O=P([O-])([O-])OP(=O)([O-])O
Reaction SMILES (left to right): CC(C)=CCC/C(C)=C\CC/C(C)=C\COP(=O)([O-])OP(=O)([O-])[O-]>>C=C(C)[C@@H]1CC[C@@H](C)[C@]12CC=C(C)CC2.O=P([O-])([O-])OP(=O)([O-])O
Status: approved, chemically balanced.

Enzymes curated in Swiss-Prot (1 proteins, 1 organisms):
- Solanum habrochaites (Wild tomato) (Lycopersicon hirsutum): TPS14b, Sesquiterpene synthase 14b (G8H5N1; physiological direction left-to-right; experimental; PMID:21818683)

Literature: PMID:21818683

These participants make up RHEA:68512: (2Z,6Z)-farnesyl diphosphate = alpha-acoradiene + diphosphate
